NEDD8: pathway-derived functional interactions
Reactome functional interaction network. Organism: Homo sapiens.

- NEDD8 acts on [activation, catalysis, inhibition, same complex, shared input] FBXO11.
- NEDD8 acts on [catalysis, inhibition, same complex, shared input] BTRC, CCDC22, CCNF, COMMD1, CUL1, FBXL12, FBXL13, FBXL14, FBXL15, FBXL16, FBXL18, FBXL19, FBXL20, FBXL21P, FBXL22, FBXL3, FBXL4, FBXL5, FBXL7, FBXL8, FBXO10, FBXO15, FBXO17, FBXO2, FBXO21, FBXO22, FBXO27, FBXO30, FBXO31, FBXO32, FBXO4, FBXO40, FBXO41, FBXO44, FBXO6, FBXO7, FBXO9, FBXW10, FBXW11, FBXW12, FBXW2, FBXW4, FBXW5, FBXW7, FBXW8, FBXW9, LMO7, RBX1, SKP1, SKP2.
- NEDD8 acts on [catalysis, inhibition, shared input] DCUN1D3.
- NEDD8 acts on [catalysis] IREB2, RPS27A, UBA52, UBB, UBC.
- NEDD8 is acted on by [activation] MDM2.
- NEDD8 is acted on by [catalysis, same complex, shared input] NAE1, UBA3.
- NEDD8 is acted on by [catalysis, shared input] CBL, TGFBR2.
- NEDD8 is acted on by [expression control] ATF3, ESRRA, HNF4G, MAFF, MAFK, MYC, NR3C1, SIN3A, SIX5, ZNF274.
- NEDD8 is functionally linked, without direction, to [same complex, shared input] ADRM1, ANKRD9, ASB1, ASB10, ASB11, ASB12, ASB13, ASB14, ASB15, ASB16, ASB17, ASB18, ASB2, ASB3, ASB4, ASB5, ASB6, ASB7, ASB8, ASB9, BTBD1, BTBD6, CISH, COP1, CUL2, CUL3, CUL4A, CUL4B, CUL5, CUL9, DCAF10, DCAF11, DCAF13, DCAF16, DCAF17, DCAF4, DCAF5, DCAF6, DCAF7, DCAF8, DCUN1D1, DDA1, DDB1, DDB2, DTL, ELOB, ELOC, ERCC8, ESR1, ESR2, FEM1A, FEM1B, FEM1C, GAN, KBTBD13, KBTBD6, KBTBD7, KBTBD8, KCTD6, KCTD7, KEAP1, KLHL11, KLHL13, KLHL2, KLHL20, KLHL21, KLHL22, KLHL25, KLHL3, KLHL41, KLHL42, KLHL5, KLHL9, LRR1, LRRC41, NEURL2, NUB1, PSMA1, PSMA2, PSMA3, PSMA4, PSMA5, PSMA6, PSMA7, PSMB1, PSMB2, PSMB3, PSMB4, PSMB5, PSMB6, PSMB7, PSMC1, PSMC2, PSMC3, PSMC4, PSMC5, PSMC6, PSMD1, PSMD11, PSMD12, PSMD13, PSMD14, PSMD2, PSMD3, PSMD6, PSMD7, PSMD8, RBBP5, RBBP7, RNF7, SEM1, SOCS2, SOCS3, SOCS5, SOCS6, SPSB1, SPSB2, SPSB3, SPSB4, TP53, TULP4, UBE2F, UBE2M, VHL, WDR5, WDTC1, WSB1, WSB2, ZBTB16.
- NEDD8 is functionally linked, without direction, to [same complex] CKS1B, SENP8, UBE2D1, UCHL3.
- NEDD8 is functionally linked, without direction, to [shared input] STON2.